Organism: Streptococcus pyogenes serotype M6 (strain ATCC BAA-946 / MGAS10394)

Sub-pathway: 2-amino-4-hydroxy-6-hydroxymethyl-7,8-dihydropteridine diphosphate from 7,8-dihydroneopterin triphosphate
Step 3 of 4: Dihydroneopterin aldolase, gene folB (M6_Spy0821), UniProt Q5XCA7, EC 4.1.2.25
  7,8-dihydroneopterin = 6-hydroxymethyl-7,8-dihydropterin + glycolaldehyde [RHEA:10540]
  Function: Catalyzes the conversion of 7,8-dihydroneopterin to 6-hydroxymethyl-7,8-dihydropterin.
Step 4 of 4: 2-amino-4-hydroxy-6-hydroxymethyldihydropteridine pyrophosphokinase, gene folK (M6_Spy0822), UniProt Q5XCA6, EC 2.7.6.3
  6-hydroxymethyl-7,8-dihydropterin + ATP = (7,8-dihydropterin-6-yl)methyl diphosphate + AMP + H(+) [RHEA:11412]
  Function: Catalyzes the transfer of pyrophosphate from adenosine triphosphate (ATP) to 6-hydroxymethyl-7,8-dihydropterin, an enzymatic step in folate biosynthesis pathway.
  Evidence for the pathway: by similarity

Sub-pathway: 7,8-dihydrofolate from 2-amino-4-hydroxy-6-hydroxymethyl-7,8-dihydropteridine diphosphate and 4-aminobenzoate
Step 1 of 2: Dihydropteroate synthase, gene folP (M6_Spy0820), UniProt Q5XCA8, EC 2.5.1.15
  (7,8-dihydropterin-6-yl)methyl diphosphate + 4-aminobenzoate = 7,8-dihydropteroate + diphosphate [RHEA:19949]
  Cofactors: Mg(2+)
  Function: Catalyzes the condensation of para-aminobenzoate (pABA) with 6-hydroxymethyl-7,8-dihydropterin diphosphate (DHPt-PP) to form 7,8-dihydropteroate (H2Pte), the immediate precursor of folate derivatives.

Pathway: tetrahydrofolate biosynthesis (cofactor biosynthesis) in Streptococcus pyogenes serotype M6 (strain ATCC BAA-946 / MGAS10394).
